T-complex protein 1 subunit delta
KEGG ortholog K09496
Symbol: CCT4

## Functional classification
* KEGG Orthology (KO) > Brite Hierarchies > Protein families: genetic information processing > Chaperones and folding catalysts
* KEGG Orthology (KO) > Brite Hierarchies > Protein families: signaling and cellular processes > Cilium and associated proteins
* KEGG Orthology (KO) > Brite Hierarchies > Protein families: signaling and cellular processes > Exosome
* Chaperones and folding catalysts > Heat shock proteins > HSP60 / Chaperonin
* Cilium and associated proteins > Primary cilia and associated proteins > BBS-CCT complex
* Exosome > Exosomal proteins > Exosomal proteins of haemopoietic cells  (B-cell, T-cell, DC-cell, reticulocyte, and mast cell)
* Exosome > Exosomal proteins > Exosomal proteins of colorectal cancer cells
* Exosome > Exosomal proteins > Exosomal proteins of bladder cancer cells

## Genes in model organisms
* Homo sapiens (human): CCT4
* Mus musculus (house mouse): Cct4
* Drosophila melanogaster (fruit fly): CCT4
* Caenorhabditis elegans (nematode): cct-4
* Saccharomyces cerevisiae (budding yeast): CCT4
* Arabidopsis thaliana (thale cress): AT3G18190
* Rattus norvegicus (rat): Cct4
* Danio rerio (zebrafish): cct4
* Schizosaccharomyces pombe (fission yeast): cct4
* Oryza sativa japonica (Japanese rice): 4329211, 4349108

## References
* Seo S et al. BBS6, BBS10, and BBS12 form a complex with CCT/TRiC family chaperonins and mediate BBSome assembly. Proc Natl Acad Sci U S A 107:1488-93 (2010) doi:10.1073/pnas.0910268107
